Organism: Bos taurus
Type: enzyme
General function: Involved in iron ion binding

## Associated metabolites
Iron; Phosphate

Protein: Serine/threonine protein phosphatase (gene PPP3CB, UniProt A6H703, BMDBP00208)